A KEGG ortholog group

Pathways:
- Platelet activation (map04611)
- Cytoskeleton in muscle cells (map04820)
- Relaxin signaling pathway (map04926)
- AGE-RAGE signaling pathway in diabetic complications (map04933)
- Protein digestion and absorption (map04974)
- Amoebiasis (map05146)
- Diabetic cardiomyopathy (map05415)

Diseases:
- Polymicrogyria (H00271)
- Ehlers-Danlos syndrome vascular type (H02242)

Functional classification:
- KEGG Orthology (KO) > Brite Hierarchies > Protein families: signaling and cellular processes > Glycosaminoglycan binding proteins
- Glycosaminoglycan binding proteins > Heparan sulfate / Heparin > Extracellular matrix molecules

The ortholog described above: collagen type III alpha
KEGG ortholog K19720
Symbol: COL3A

Genes in model organisms:
- Homo sapiens (human): COL3A1
- Mus musculus (house mouse): Col3a1
- Rattus norvegicus (rat): Col3a1

Cross-references:
- GO: 0030020

References:
- Ala-Kokko L et al. Structure of cDNA clones coding for the entire prepro alpha 1 (III) chain of human type III procollagen. Differences in protein structure from type I procollagen and conservation of codon preferences. Biochem J 260:509-16 (1989) PMID:2764886
